Selenocysteinyl-tRNA(Sec) biosynthesis in Picosynechococcus sp. (strain ATCC 27264 / PCC 7002 / PR-6) (Agmenellum quadruplicatum)

Class: Aminoacyl-tRNA biosynthesis

Sub-pathway: L-seryl-tRNA(Sec) from L-serine and tRNA(Sec)
Step 1 of 1: Serine--tRNA ligase, gene serS (SYNPCC7002_A2328), UniProt B1XJM0, EC 6.1.1.11
  tRNA(Ser) + L-serine + ATP = L-seryl-tRNA(Ser) + AMP + diphosphate + H(+) [RHEA:12292]
  tRNA(Sec) + L-serine + ATP = L-seryl-tRNA(Sec) + AMP + diphosphate + H(+) [RHEA:42580]
  Location: Cytoplasm
  Function: Catalyzes the attachment of serine to tRNA(Ser). Is also able to aminoacylate tRNA(Sec) with serine, to form the misacylated tRNA L-seryl-tRNA(Sec), which will be further converted into selenocysteinyl-tRNA(Sec).
  Evidence for the pathway: by sequence model
